Reaction: H2O + LJC 10,627 <-> Substituted beta-amino acid (SABIO-RK)

Bacteroides fragilis: beta-lactamase (EC 3.5.2.6), ccrA (P25910). Source: Biochemical characterization of the metallo-beta-lactamase CcrA from Bacteroides fragilis TAL3636 (PMID 1510410).
  - LJC 10,627 + H2O => Substituted beta-amino acid; rate law Michaelis-Menten; recombinant; pH 7.2, 25 °C; Km(LJC 10,627) 0.0002 M, kcat 49 s^-1